MNXR102125: O antigen polymerase 3 periplasm

Reaction: Undecaprenyl-diphosphate-galactose-rhamnose-mannose-abequose + Undecaprenyl-diphosphate-O-antigene-3x = undecaprenyl diphosphate + Undecaprenyl-diphosphate-O-antigene-4x
Not balanced or not checked.
Compounds:
- Undecaprenyl-diphosphate-galactose-rhamnose-mannose-abequose (MNXM1094367; biggM:udcdpgalrmnmanabe)
- Undecaprenyl-diphosphate-O-antigene-3x (MNXM148549; biggM:udcdp3Oag)
- undecaprenyl diphosphate (MNXM1364680; chebi:53042), C55H92O7P2, charge 0, SMILES CC(C)=CCCC(C)=CCCC(C)=CCCC(C)=CCCC(C)=CCCC(C)=CCCC(C)=CCCC(C)=CCCC(C)=CCCC(C)=CCCC(C)=CCOP(=O)(O)OP(=O)(O)O
- Undecaprenyl-diphosphate-O-antigene-4x (MNXM148550; biggM:udcdp4Oag)

The same reaction in each source database:
- BiGG OAP3pp (O antigen polymerase 3 periplasm): H+ + Undecaprenyl diphosphate + Undecaprenyl-diphosphate-O-antigene-4x = Undecaprenyl-diphosphate-galactose-rhamnose-mannose-abequose + Undecaprenyl-diphosphate-O-antigene-3x
